Pathway figure: Proposed ascorbic acid biosynthesis pathway of the Achatina fulica snail with collagen protein biosynthesis and modification
Paper: Understanding Snail Mucus Biosynthesis and Shell Biomineralisation through Genomic Data Mining of the Reconstructed Carbohydrate and Glycan Metabolic Pathways of the Giant African Snail (Achatina fulica). Pornpavee Nualnisachol, et al. Biology (Basel). 2023 Jun;12(6). PMC10295696, F6

Caption: Proposed ascorbic acid biosynthesis pathway of the Achatina fulica snail with collagen protein biosynthesis and modification. The synthesised ascorbic acid is transported into the endoplasmic reticulum and facilitates the hydroxylation of the procollagen precursor before being glycosylated to form tropocollagen and later released to the extracellular side for further modification and crosslinking (grey arrows). The ascorbic acid transport is driven by sodium-dependent vitamin C transporters or SVCTs (pink circles and pink arrows) and glucose transporters or GLUTs (blue circles and a blue arrow) for dehydroascorbic acid. DHAR and AO control interconversion between the dehydroascorbic acid and ascorbic acid (orange arrows)
